Pathway figure: In an adult cell, Hh pathway is always silent or poorly activated
Paper: Inhibition of the hedgehog pathway for the treatment of cancer using Itraconazole. Ke Li, et al. Onco Targets Ther. 2019;12:6875-6886. PMC6711563, F2
Possible Homo sapiens genes, matched automatically to the figure's text: SHH, SMO, PTCH1, SUFU
Possible Mus musculus genes, matched automatically to the figure's text: Shh, It, Smo, Ptch1, Sufu

Caption: (A) In an adult cell, Hh pathway is always silent or poorly activated. Patched 1 (PTCH1) could inhibit the smoothened receptor (SMO), and then suppress the phosphorylation of glioma-associated oncogene homolog (GLI), and the dissociation from the suppressor of fused (SUFU), to from GLI repressor (GLIR), which translocates to the nucleus to suppress the expression of target genes, including Bcl-2, AKT, mTOR, VEGF. The link between Hh pathway and human cancers has long been recognized. (B) In a cancer cell, Hh is overexpressed, its ligands, such as SHh ligand, are released to bind with PTCH1 immediately, thereby alleviating the inhibition of SMO by PTCH. The activated SMO is then translocated from vesicles to the primary cilium of the cell membrane, in order to activate GLI, which is activated through mediating the dissociation of GLI proteins from the SUFU. This allows the translocation of GLI proteins to the nucleus where they bind DNA and regulate the transcription of their target genes. In addition, Itraconazole (ITZ) could inhibit the accumulation of SMO, as well as, ITZ could also inhibit GLI directly, these lead to the inhibition of target genes to treat cancer.
